MNXR186406: galactan endo-1,6-beta-galactosidase

Reaction: beta-1-6-Galactan = H2O
Not balanced or not checked.
Compounds:
- beta-1-6-Galactan (MNXM744161; seedM:cpd36060), C36H60O31*2, charge 0, SMILES [*]OC[C@H]1O[C@@H](OC[C@H]2O[C@@H](OC[C@H]3O[C@@H](OC[C@H]4O[C@@H](OC[C@H]5O[C@@H](OC[C@H]6O[C@@H](O[*])[C@H](O)[C@@H](O)[C@H]6O)[C@H](O)[C@@H](O)[C@H]5O)[C@H](O)[C@@H](O)[C@H]4O)[C@H](O)[C@@H](O)[C@H]3O)[C@H](O)[C@@H](O)[C@H]2O)[C@H](O)[C@@H](O)[C@H]1O
- H2O (WATER; mnx:WATER), H2O, charge 0, SMILES [H]O[H]
EC numbers: 3.2.1.164 (galactan endo-1,6-beta-galactosidase)

The same reaction in each source database:
- ModelSEED rxn45626: H2O = beta-1-6-Galactan
